Pathway: 5-phospho-alpha-D-ribose 1-diphosphate biosynthesis
Organism: Streptococcus agalactiae serotype V (strain ATCC BAA-611 / 2603 V/R)

Class: Metabolic intermediate biosynthesis

Sub-pathway: 5-phospho-alpha-D-ribose 1-diphosphate from D-ribose 5-phosphate (route I)
Step 1 of 1: Ribose-phosphate pyrophosphokinase 1, gene prs1 (SAG0018), UniProt Q8E2H0, EC 2.7.6.1
  D-ribose 5-phosphate + ATP = 5-phospho-alpha-D-ribose 1-diphosphate + AMP + H(+) [RHEA:15609]
  Cofactors: Mg(2+)
  Location: Cytoplasm
  Evidence for the pathway: by sequence model
Step 1 of 1: Putative ribose-phosphate pyrophosphokinase 2, gene prs2 (SAG1097), UniProt Q8DZK4, EC 2.7.6.1
  D-ribose 5-phosphate + ATP = 5-phospho-alpha-D-ribose 1-diphosphate + AMP + H(+) [RHEA:15609]
  Cofactors: Mg(2+)
  Location: Cytoplasm
  Evidence for the pathway: by sequence model
